Organism: Campylobacter concisus (strain 13826)

Sub-pathway: L-histidine from 5-phospho-alpha-D-ribose 1-diphosphate
Step 1 of 9: ATP phosphoribosyltransferase, gene hisG (Ccon26_16090), UniProt A7ZF95, EC 2.4.2.17
  1-(5-phospho-beta-D-ribosyl)-ATP + diphosphate = 5-phospho-alpha-D-ribose 1-diphosphate + ATP [RHEA:18473]
  Location: Cytoplasm
  Function: Catalyzes the condensation of ATP and 5-phosphoribose 1-diphosphate to form N'-(5'-phosphoribosyl)-ATP (PR-ATP). Has a crucial role in the pathway because the rate of histidine biosynthesis seems to be controlled primarily by regulation of HisG enzymatic activity.
  Evidence for the pathway: by sequence model
Step 4 of 9: 1-(5-phosphoribosyl)-5-[(5-phosphoribosylamino)methylideneamino] imidazole-4-carboxamide isomerase, gene hisA (Ccon26_14400), UniProt A7ZES8, EC 5.3.1.16
  1-(5-phospho-beta-D-ribosyl)-5-[(5-phospho-beta-D-ribosylamino)methylideneamino]imidazole-4-carboxamide = 5-[(5-phospho-1-deoxy-D-ribulos-1-ylimino)methylamino]-1-(5-phospho-beta-D-ribosyl)imidazole-4-carboxamide [RHEA:15469]
  Location: Cytoplasm
  Evidence for the pathway: by sequence model
Step 5 of 9: Imidazole glycerol phosphate synthase subunit HisF, gene hisF (Ccon26_19890), UniProt A7ZGB2, EC 4.3.2.10
  5-[(5-phospho-1-deoxy-D-ribulos-1-ylimino)methylamino]-1-(5-phospho-beta-D-ribosyl)imidazole-4-carboxamide + L-glutamine = D-erythro-1-(imidazol-4-yl)glycerol 3-phosphate + 5-amino-1-(5-phospho-beta-D-ribosyl)imidazole-4-carboxamide + L-glutamate + H(+) [RHEA:24793]
  Location: Cytoplasm
  Function: IGPS catalyzes the conversion of PRFAR and glutamine to IGP, AICAR and glutamate. The HisF subunit catalyzes the cyclization activity that produces IGP and AICAR from PRFAR using the ammonia provided by the HisH subunit.
  Evidence for the pathway: by sequence model
Step 6 of 9: Imidazoleglycerol-phosphate dehydratase, gene hisB (Ccon26_13240), UniProt A7ZEG5, EC 4.2.1.19
  D-erythro-1-(imidazol-4-yl)glycerol 3-phosphate = 3-(imidazol-4-yl)-2-oxopropyl phosphate + H2O [RHEA:11040]
  Location: Cytoplasm
  Evidence for the pathway: by sequence model
Step 7 of 9: Histidinol-phosphate aminotransferase, gene hisC (Ccon26_05690), UniProt A7ZCF3, EC 2.6.1.9
  L-histidinol phosphate + 2-oxoglutarate = 3-(imidazol-4-yl)-2-oxopropyl phosphate + L-glutamate [RHEA:23744]
  Cofactors: pyridoxal 5'-phosphate
  Evidence for the pathway: by sequence model

Pathway: L-histidine biosynthesis (amino-acid biosynthesis) in Campylobacter concisus (strain 13826).
